Molecular pathways involved in the maintenance of the MDSC suppressive function.A wide variety of proinflammatory factors are involved in the induction of the suppressive function in MDSCs
Myeloid‐derived suppressor cells—a new therapeutic target to overcome resistance to cancer immunotherapy. Jason A. Chesney, et al. J Leukoc Biol. 2017 Sep;102(3):727-740. PMC6608049, Figure 2

Molecular pathways involved in the maintenance of the MDSC suppressive function.A wide variety of proinflammatory factors are involved in the induction of the suppressive function in MDSCs. Several of those pathways promote the suppressive function of both M‐MDSCs and PMN‐MDSCs (e.g., IL‐4/IL‐13–mediated STAT6 signaling and TNF‐α–induced NF‐κB activation), whereas others are more specific to maintaining the suppressive properties of either PMN‐MDSC or the M‐MDSC subsets (e.g., MIF‐cyclooxygenase 2‐PGE2signaling in M‐MDSCs). The STAT1 pathway has been hypothesized to have contrasting roles by inducing the M‐MDSC suppressive activity but inhibiting the activity of PMN‐MDSCs.

Text mining of the figure suggests these Homo sapiens genes: IL2, IL4, IL6, IL3, IL5, IL7, MT-CO2, STAT3, MIF, CD74, STAT1, STAT6
